enviPath rule 2-Oxo-3-enoate-4-Carboxyaromatic > 2-Carboxybenzaldehyde derivative: [#8-]-[#6](=O)-[#6](=O)\[#6]=[#6:1]\[c:13]1[c:12][c:11][c:10][c:9][c:14]1-[#6:15](-[#8-:16])=[O:17]>>[#8-:16]-[#6:15](=[O:17])-[c:14]1[c:9][c:10][c:11][c:12][c:13]1-[#6:1]=O

[#8-]-[#6](=O)-[#6](=O)\[#6]=[#6:1]\[c:13]1[c:12][c:11][c:10][c:9][c:14]1-[#6:15](-[#8-:16])=[O:17]
[#8-:16]-[#6:15](=[O:17])-[c:14]1[c:9][c:10][c:11][c:12][c:13]1-[#6:1]=O